A human signalling or metabolic network element (an asterisk marks a variant)

## Definition
CASP3,CASP7 -> PANX1 -- (ATP,UTP,ADP,UDP) -> P2Y

## Steps
1. CASP3,CASP7 activates PANX1.
2. PANX1 binds (ATP,UTP,ADP,UDP).
3. (ATP,UTP,ADP,UDP) activates P2Y (P2RY2, P2RY6, P2RY12).

## Metabolites
ATP (C00002)
UTP (C00075)
ADP (C00008)
UDP (C00015)

## Genes
CASP3; caspase 3 (GeneID 836)
CASP7; caspase 7 (GeneID 840)
PANX1; pannexin 1 (GeneID 24145)
P2RY2; purinergic receptor P2Y2 (GeneID 5029)
P2RY6; pyrimidinergic receptor P2Y6 (GeneID 5031)
P2RY12; purinergic receptor P2Y12 (GeneID 64805)

The network described above: Find-me signal (nucleotide)
KEGG network element N01747, Homo sapiens
Type: Reference

## Network maps
Efferocytosis (nt06535)

## Pathways
Efferocytosis (hsa04148)

## References
Li Y et al. Macrophage Efferocytosis in Cardiac Pathophysiology and Repair. Shock 55:177-188 (2021) doi:10.1097/SHK.0000000000001625
Butler CA et al. Microglial phagocytosis of neurons in neurodegeneration, and its regulation. J Neurochem 158:621-639 (2021) doi:10.1111/jnc.15327
Chekeni FB et al. Pannexin 1 channels mediate 'find-me' signal release and membrane permeability during apoptosis. Nature 467:863-7 (2010) doi:10.1038/nature09413
Ravichandran KS. Beginnings of a good apoptotic meal: the find-me and eat-me signaling pathways. Immunity 35:445-55 (2011) doi:10.1016/j.immuni.2011.09.004
